MNXR163425: reaction in the MetaNetX namespace

Reaction: Pyrrolyl-2-carboxyl-S-[acyl-carrier protein] (MNXM1089632) + malonyl-CoA (MNXM1106093) + L-serine (MNXM737787) = 4-Hydroxy-2,2'-bipyrrole-5-methanol (MNXM1368218) + 2 CO2 (MNXM13) + CoA (MNXM727276) + Acyl-carrier protein (MNXM740694) + H2O (WATER)
Not balanced or not checked.

The same reaction in each source database:
- KEGG R11667: Pyrrolyl-2-carboxyl-S-[acyl-carrier protein] + Malonyl-CoA + L-Serine <=> 4-Hydroxy-2,2'-bipyrrole-5-methanol + CoA + Acyl-carrier protein + 2 CO2 + H2O
